MNXR196077: caffeoyl-CoA:delphinidin-3-O-glucoside 6''-O-acyltransferase

Reaction: Delphinidin 3-O-(6-caffeoyl-beta-D-glucoside) + CoA = delphinidin 3-O-beta-D-glucoside + (E)-caffeoyl-CoA + H(+)
Mass and charge balanced.
Compounds:
- Delphinidin 3-O-(6-caffeoyl-beta-D-glucoside) (MNXM1364652; chebi:80474), C30H27O15, charge 1, SMILES O=C(/C=C/C1=CC=C(O)C(O)=C1)OC[C@H]1O[C@@H](OC2=CC3=C(O)C=C(O)C=C3[O+]=C2C2=CC(O)=C(O)C(O)=C2)[C@H](O)[C@@H](O)[C@@H]1O
- CoA (MNXM727276; chebi:57287), C21H32N7O16P3S, charge -4, SMILES CC(C)(COP(=O)([O-])OP(=O)([O-])OC[C@H]1O[C@@H](N2C=NC3=C2N=CN=C3N)[C@H](O)[C@@H]1OP(=O)([O-])[O-])[C@@H](O)C(=O)NCCC(=O)NCCS
- delphinidin 3-O-beta-D-glucoside (MNXM1368204; chebi:144776), C21H20O12, charge 0, SMILES [O-]C1=C2C=C(O[C@@H]3O[C@H](CO)[C@@H](O)[C@H](O)[C@H]3O)C(C3=CC(O)=C(O)C(O)=C3)=[O+]C2=CC(O)=C1
- (E)-caffeoyl-CoA (MNXM1369521; chebi:87136), C30H38N7O19P3S, charge -4, SMILES CC(C)(COP(=O)([O-])OP(=O)([O-])OC[C@H]1O[C@@H](N2C=NC3=C2N=CN=C3N)[C@H](O)[C@@H]1OP(=O)([O-])[O-])[C@@H](O)C(=O)NCCC(=O)NCCSC(=O)/C=C/C1=CC=C(O)C(O)=C1
- H(+) (MNXM1; mnx:PROTON), H, charge 1, SMILES [H+]
EC numbers: 2.3.1.215 (anthocyanidin 3-O-glucoside 6''-O-acyltransferase)

The same reaction in each source database:
- KEGG R07926 (caffeoyl-CoA:delphinidin-3-O-glucoside 6''-O-acyltransferase): Delphinidin 3-O-glucoside + Caffeoyl-CoA <=> Delphinidin 3-O-(6-caffeoyl-beta-D-glucoside) + CoA
